Regulon: CcpN regulon
Species: Bacillus licheniformis DSM 13
Database: RegPrecise 3
Biological process: Gluconeogenesis
Regulator family: CcpN
Regulator locus tag: BLi02716
Regulog: CcpN - Bacillales
Regulator type: Transcription factor
Regulation mode: repressor
Size: 2 genes in 2 operons
Method: comparative genomics reconstruction; positions are relative to the first gene's start codon

Regulated operons:
- gapB. Site: ATAATGTGTTATACTTATTTT at -68 (score 5.4). Genes: gapB (BLi03052): NADPH-dependent glyceraldehyde-3-phosphate dehydrogenase (EC 1.2.1.13).
- pckA. Sites: TAAATGTGTTATACTAATTCT at -67 (score 5.4); CATTAATGTTATACACATTAA at -45 (score 4.3). Genes: pckA (BLi03197): Phosphoenolpyruvate carboxykinase [ATP] (EC 4.1.1.49).
